Reaction: H2O + Benzyloxycarbonyl-Gly-Leu-NH2 <-> Leucinamide + Benzyloxycarbonyl-Gly (SABIO-RK)
MetaNetX Reaction: MNXR132383

Bacillus thermoproteolyticus: thermolysin (EC 3.4.24.27), npr (P00800). Source: Thermolysin: kinetic study with oligopeptides (PMID 4993757).
  - Benzyloxycarbonyl-Gly-Leu-NH2 + H2O => Leucinamide + Benzyloxycarbonyl-Gly; rate law Michaelis-Menten; pH 7, 40 °C; concentration(unknown compound) 0.0004 mg/ml, concentration(Benzyloxycarbonyl-Gly-Leu-NH2) 0 to 0.025 M, kcat 105 s^-1, kcat/Km(Benzyloxycarbonyl-Gly-Leu-NH2) 5100 M^-1 s^-1, Km(Benzyloxycarbonyl-Gly-Leu-NH2) 0.0206 M
  - H2O + Benzyloxycarbonyl-Gly-Leu-NH2 => Leucinamide + Benzyloxycarbonyl-Gly; rate law Michaelis-Menten; pH 7, 40 °C; Km(Benzyloxycarbonyl-Gly-Leu-NH2) 0.0333 M, concentration(unknown compound) 0.0004 mg/ml, concentration(Benzyloxycarbonyl-Gly-Leu-NH2) 0.008 M, kcat 89 s^-1, kcat/Km(Benzyloxycarbonyl-Gly-Leu-NH2) 2700 M^-1 s^-1